Organism: Ralstonia pickettii (strain 12J)

Sub-pathway: 2,5-dioxopentanoate from D-glucarate
Step 2 of 2: Probable 5-dehydro-4-deoxyglucarate dehydratase, gene Rpic_4452, UniProt B2UIZ4, EC 4.2.1.41
  5-dehydro-4-deoxy-D-glucarate + H(+) = 2,5-dioxopentanoate + CO2 + H2O [RHEA:24608]
  Evidence for the pathway: by sequence model

Pathway: D-glucarate degradation (carbohydrate acid metabolism) in Ralstonia pickettii (strain 12J).
